Organism: Trypanosoma congolense

Sub-pathway: pyruvate from D-glyceraldehyde 3-phosphate
Step 2 of 5: Phosphoglycerate kinase, glycosomal, gene 56PGK, UniProt P41762, EC 2.7.2.3
  (2R)-3-phosphoglycerate + ATP = (2R)-3-phospho-glyceroyl phosphate + ADP [RHEA:14801]
  Cofactors: Mg(2+)
  Location: Glycosome
Step 2 of 5: Phosphoglycerate kinase, cytosolic, gene C1PGK, UniProt P41760, EC 2.7.2.3
  (2R)-3-phosphoglycerate + ATP = (2R)-3-phospho-glyceroyl phosphate + ADP [RHEA:14801]
  Cofactors: Mg(2+)
  Location: Cytoplasm

Pathway: glycolysis (carbohydrate degradation) in Trypanosoma congolense.
